Ligand: L-Lysine
Organism: Homo sapiens

Receptors in cell-cell communication lists:
GPRC6A (G protein-coupled receptor family C group 6 member A): listed by MEBOCOST, MetaLinksDB; metabolite receptor; metabolite activation; metabolite binding; score 900
SLC38A4 (Sodium-coupled neutral amino acid transporter 4): listed by MEBOCOST; metabolite transporter
SLC7A1 (High affinity cationic amino acid transporter 1): listed by MEBOCOST; metabolite transporter
SLC7A2 (Cationic amino acid transporter 2): listed by MEBOCOST; metabolite transporter
SLC7A3 (Cationic amino acid transporter 3): listed by MEBOCOST; metabolite transporter